MNXR116580: RXN-10901.c

Reaction: NADH (MNXM10) + H(+) (MNXM1) + (2S)-3-hydroxy-1-(4-hydroxy-3-methoxyphenyl)-2-(2-methoxyphenoxy)propan-1-one (MNXM7906) = (+)-(alphaS,betaS)-guaiacylglycerol-beta-guaiacyl ether (MNXM13411) + NAD(+) (MNXM8)
Mass and charge balanced.
Compounds:
- NADH (MNXM10; chebi:57945), C21H27N7O14P2, charge -2, SMILES NC(=O)C1=CN([C@@H]2O[C@H](COP(=O)([O-])OP(=O)([O-])OC[C@H]3O[C@@H](N4C=NC5=C4N=CN=C5N)[C@H](O)[C@@H]3O)[C@@H](O)[C@H]2O)C=CC1
- H(+) (MNXM1; mnx:PROTON), H, charge 1, SMILES [H+]
- (2S)-3-hydroxy-1-(4-hydroxy-3-methoxyphenyl)-2-(2-methoxyphenoxy)propan-1-one (MNXM7906; metacycM:CPD-11871), C17H18O6, charge 0, SMILES COC1=C(O)C=CC(C(=O)[C@H](CO)OC2=C(OC)C=CC=C2)=C1
- (+)-(alphaS,betaS)-guaiacylglycerol-beta-guaiacyl ether (MNXM13411; metacycM:CPD-11870), C17H20O6, charge 0, SMILES COC1=C(O)C=CC([C@H](O)[C@H](CO)OC2=C(OC)C=CC=C2)=C1
- NAD(+) (MNXM8; chebi:57540), C21H26N7O14P2, charge -1, SMILES NC(=O)C1=CC=C[N+]([C@@H]2O[C@H](COP(=O)([O-])OP(=O)([O-])OC[C@H]3O[C@@H](N4C=NC5=C4N=CN=C5N)[C@H](O)[C@@H]3O)[C@@H](O)[C@H]2O)=C1

The same reaction in each source database:
- MetaCyc RXN-10901: (+)-(alphaS,betaS)-guaiacylglycerol-beta-guaiacyl ether + NAD+ => (2S)-3-hydroxy-1-(4-hydroxy-3-methoxyphenyl)-2-(2-methoxyphenoxy)propan-1-one + NADH + H+
- ModelSEED rxn21205 (RXN-10901.c): NAD + (+)-(alphaS,betaS)-GGE = NADH + H+ + (+)-(betaS)-MPHPV
